piperlongumine
Rattus norvegicus, Comparative Toxicogenomics Database, MeSH C498077

Interactions in context:
- piperlongumine inhibits the reaction [[Phenobarbital co-treated with Diethylnitrosamine] results in increased expression of AFP protein] (PMID 35113675)
- piperlongumine inhibits the reaction [Streptozocin results in decreased expression of AKT1 protein] (PMID 33724628)
- piperlongumine inhibits the reaction [[Phenobarbital co-treated with Diethylnitrosamine] results in decreased expression of ALB protein] (PMID 35113675)
- piperlongumine inhibits the reaction [Streptozocin results in increased expression of BAX protein] (PMID 33724628)
- piperlongumine inhibits the reaction [Streptozocin results in decreased expression of BCL2 protein] (PMID 33724628)
- piperlongumine inhibits the reaction [Streptozocin results in decreased expression of CAT protein] (PMID 33724628)
- piperlongumine inhibits the reaction [[Phenobarbital co-treated with Diethylnitrosamine] results in increased expression of GPT protein] (PMID 35113675)
- piperlongumine inhibits the reaction [Streptozocin results in decreased expression of GSR protein] (PMID 33724628)
- piperlongumine inhibits the reaction [[Phenobarbital co-treated with Diethylnitrosamine] results in increased expression of IL1B protein] (PMID 35113675)
- piperlongumine inhibits the reaction [Streptozocin results in increased expression of IL6 mRNA] (PMID 33724628)
- piperlongumine inhibits the reaction [Streptozocin results in increased expression of IL6 protein] (PMID 33724628)
- piperlongumine inhibits the reaction [Streptozocin results in decreased expression of IRS2 protein] (PMID 33724628)
- piperlongumine inhibits the reaction [Streptozocin results in increased expression of RELA mRNA] (PMID 33724628)
- piperlongumine inhibits the reaction [Streptozocin results in decreased expression of SLC2A2 protein] (PMID 33724628)
- piperlongumine inhibits the reaction [Streptozocin results in decreased expression of SLC2A4 protein] (PMID 33724628)
- piperlongumine inhibits the reaction [[Phenobarbital co-treated with Diethylnitrosamine] results in increased expression of TNF protein] (PMID 35113675)
- piperlongumine inhibits the reaction [Streptozocin results in increased expression of TNF mRNA] (PMID 33724628)
- piperlongumine inhibits the reaction [Streptozocin results in increased expression of TNF protein] (PMID 33724628)

Effects on cell and tissue processes:
- piperlongumine inhibits the reaction [[[Phenobarbital co-treated with Diethylnitrosamine] affects creatinine metabolic process] which results in increased abundance of Creatinine], in Serum (PMID 35113675)
- piperlongumine inhibits the reaction [[Streptozocin affects glutathione metabolic process] which results in decreased abundance of Glutathione], in Pancreas (PMID 33724628)
- piperlongumine inhibits the reaction [[Streptozocin affects glutathione metabolic process] which results in decreased abundance of Glutathione], in Plasma (PMID 33724628)
- piperlongumine inhibits the reaction [[[Phenobarbital co-treated with Diethylnitrosamine] affects heme metabolic process] which results in increased abundance of Bilirubin], in Liver (PMID 35113675)
- piperlongumine inhibits the reaction [Streptozocin results in increased inflammatory response], in Pancreas (PMID 33724628)
- piperlongumine inhibits the reaction [[Streptozocin affects L-ascorbic acid metabolic process] which results in decreased abundance of Ascorbic Acid], in Plasma (PMID 33724628)
- piperlongumine inhibits the reaction [[[Phenobarbital co-treated with Diethylnitrosamine] affects lipid catabolic process] which results in increased abundance of Malondialdehyde], in Liver (PMID 35113675)
- piperlongumine inhibits the reaction [[Streptozocin affects lipid catabolic process] which results in increased abundance of Lipid Peroxides], in Plasma (PMID 33724628)
- piperlongumine inhibits the reaction [[Streptozocin affects lipid catabolic process] which results in increased abundance of Lipid Peroxides], in Pancreas (PMID 33724628)
- piperlongumine inhibits the reaction [[Streptozocin affects lipid catabolic process] which results in increased abundance of Thiobarbituric Acid Reactive Substances], in Plasma (PMID 33724628)
- piperlongumine inhibits the reaction [[Streptozocin affects lipid catabolic process] which results in increased abundance of Thiobarbituric Acid Reactive Substances], in Pancreas (PMID 33724628)
- piperlongumine inhibits the reaction [Streptozocin results in increased necrotic cell death], in Pancreas (PMID 33724628)
- piperlongumine inhibits the reaction [Streptozocin results in increased protein oxidation], in Plasma (PMID 33724628)
- piperlongumine inhibits the reaction [Streptozocin results in increased protein oxidation], in Pancreas (PMID 33724628)
- piperlongumine inhibits the reaction [[[Phenobarbital co-treated with Diethylnitrosamine] affects urea metabolic process] which results in increased abundance of Urea], in Serum (PMID 35113675)
- piperlongumine inhibits the reaction [[Streptozocin affects vitamin E metabolic process] which results in decreased abundance of Vitamin E], in Plasma (PMID 33724628)
